Automatic matches of the figure's words to Homo sapiens gene names (unchecked): FZD2, WG, DR1

Caption: Wnt regulation of larval NMJ differentiation. Vesicular release of the Wnt-binding protein Evenness Interrupted/Wntless/Sprinter (Evi/Wls/Srt) facilitates pre-synaptic secretion of Wingless/Wg. In the pre-synaptic bouton, binding of Wg to the Frizzled-2 receptor (DFz2) activates components of the canonical pathway and leads to pre-synaptic differentiation. In the post-synaptic muscle, Wg binds to DFz2, inducing endocytosis of the receptor. As part of the Frizzled nuclear import (FNI) pathway, Evi/Wls/Srt recruits the Wg receptor-interacting protein dGRIP, leading to transport of DFz2 to the nucleus. Entry of DFz2 into the nucleus alters gene expression, promoting post-synaptic, and possibly, pre-synaptic differentiation (red dotted arrow). Additional regulators of Wg signaling excluded from this figure include laminin A, integrin, the HSPG perlecan/trol and HSPG sulfation. In addition, Wnt5 is also secreted by the pre-synaptic bouton (black dotted arrow) and acts through the tyrosine kinase-like receptor Derailed (Drl) to promote pre-synaptic differentiation retrogradely (red dotted arrow).
Paper: Growth factors in synaptic function. Vivian Y. Poon, et al. Front Synaptic Neurosci. 2013;5:6. PMC3776238, F2
Pathway figure: Wnt regulation of larval NMJ differentiation
